MNXR130962: 3(or 17)beta-hydroxysteroid dehydrogenase

Reaction: NADH (MNXM10) + prostaglandin D2 (MNXM1105793) = 9alpha,11alpha-Prostaglandin F2 (MNXM164402) + NAD(+) (MNXM8)
Not balanced or not checked.
Compounds:
- NADH (MNXM10; chebi:57945), C21H27N7O14P2, charge -2, SMILES NC(=O)C1=CN([C@@H]2O[C@H](COP(=O)([O-])OP(=O)([O-])OC[C@H]3O[C@@H](N4C=NC5=C4N=CN=C5N)[C@H](O)[C@@H]3O)[C@@H](O)[C@H]2O)C=CC1
- prostaglandin D2 (MNXM1105793; chebi:57406), C20H31O5, charge -1, SMILES CCCCC[C@H](O)/C=C/[C@H]1C(=O)C[C@H](O)[C@@H]1C/C=C\CCCC(=O)[O-]
- 9alpha,11alpha-Prostaglandin F2 (MNXM164402; sabiorkM:27256)
- NAD(+) (MNXM8; chebi:57540), C21H26N7O14P2, charge -1, SMILES NC(=O)C1=CC=C[N+]([C@@H]2O[C@H](COP(=O)([O-])OP(=O)([O-])OC[C@H]3O[C@@H](N4C=NC5=C4N=CN=C5N)[C@H](O)[C@@H]3O)[C@@H](O)[C@H]2O)=C1
EC numbers: 1.1.1.51 (3(or 17)beta-hydroxysteroid dehydrogenase)

The same reaction in each source database:
- SABIO-RK 11969: NAD+ + 9alpha,11alpha-Prostaglandin F2 = NADH + H+ + Prostaglandin D2
